Assessing the impact of the 4CL enzyme complex on the robustness of monolignol biosynthesis using metabolic pathway analysis
Assessing the impact of the 4CL enzyme complex on the robustness of monolignol biosynthesis using metabolic pathway analysis. Punith Naik, et al. PLoS One. 2018;13(3):e0193896. PMC5839572, Fig 3

. Steady state flux pattern observed for the model with the complex under WT enzyme concentrations colored arrows represent the magnitude of the flux as shown in the color bar.
